Atp6v0b (MGI:MGI:1890510)
Organism: Mus musculus
Type: Gene Ontology causal activity model

Annotated activities:
- Atp6v0b has P-type proton-exporting transporter activity [PMID 11441017]
- Atp6v0b acts causally upstream of or within proton transmembrane transport [PMID 11441017]
Other statements:
- Atp6v0b (located in endosome) [PMID 11675001]
- Atp6v0b (located in membrane) [PMID 11441017]
- Atp6v0b (part of vacuolar proton-transporting V-type ATPase complex) [PMID 11441017]